purine nucleobases degradation I (anaerobic) in Acinetobacter baylyi ADP1
Subsystem of OptFlux repository model iAbaylyiV4, a genome-scale metabolic model of Acinetobacter baylyi ADP1. It holds 3 reactions and 5 genes.
The model file names no subsystems; reactions are grouped by the subsystem or pathway that their identifiers have in BiGG, VMH, KEGG or MetaCyc, so a group may be only a fragment of its pathway.

- guanine + h2o → nh4+ + xanthine in the cytosol. guanine deaminase, encoded by guaD [ACIAD3668].
- xanthine + nad + h2o ⇌ urate + nadh in the cytosol. xanthine dehydrogenase, encoded by xdhC [ACIAD2466] and xdhB [ACIAD2467] and xdhA [ACIAD2468].
- 10-formyl-thf + h2o → formate + thf in the cytosol. formyltetrahydrofolate deformylase, encoded by purU [ACIAD2554] or purU [ACIAD0505].